MNXR200141: reaction in the MetaNetX namespace

Reaction: UDP (MNXM1102128) + erinacine W (MNXM1559933) + H(+) (MNXM1) = UDP-alpha-D-xylose (MNXM1363954) + erinacol (MNXM1378760)
Mass and charge balanced.
Compounds:
- UDP (MNXM1102128; chebi:58223), C9H11N2O12P2, charge -3, SMILES O=C1C=CN([C@@H]2O[C@H](COP(=O)([O-])OP(=O)([O-])[O-])[C@@H](O)[C@H]2O)C(=O)N1
- erinacine W (MNXM1559933; metacycM:CPD-26131), C25H40O5, charge 0, SMILES CC1=C[C@H](O[C@@H]2OC[C@@H](O)[C@H](O)[C@H]2O)[C@]2(C)CC[C@@]3(C)CCC(C(C)C)=C3[C@H]2CC1
- H(+) (MNXM1; mnx:PROTON), H, charge 1, SMILES [H+]
- UDP-alpha-D-xylose (MNXM1363954; chebi:57632), C14H20N2O16P2, charge -2, SMILES O=C1C=CN([C@@H]2O[C@H](COP(=O)([O-])OP(=O)([O-])O[C@H]3OC[C@@H](O)[C@H](O)[C@H]3O)[C@@H](O)[C@H]2O)C(=O)N1
- erinacol (MNXM1378760; chebi:194345), C20H32O, charge 0, SMILES CC1=C[C@H](O)[C@]2(C)CC[C@@]3(C)CCC(C(C)C)=C3[C@H]2CC1
EC numbers: 2.4.1.M85

The same reaction in each source database:
- MetaCyc RXN-23583: UDP-alpha-D-xylose + erinacol => erinacine W + UDP + H+
